Text mining of the figure suggests these Homo sapiens genes: C1QC, C1QB, PLVAP, FES, C1S, C1QA, C1R

Caption: Possible regulating processes of the differentially expressed HTRTs in rice grain cells in response to high night temperatures at the early milky stage. Blue arrow indicates the electron transport orientation; Red words indicate the differentially expressed HTRTs, and the arrow pointing to the box indicates the regulated pathway. TCA: tricarboxylic acid cycle; FAD: flavin adenine dinucleotide; FMN: flavin mononucleotide; Q in the electron transport chain indicates ubiquinone (coenzyme Q, CoQ); Cyto: cytochrome; NO3−: nitrate; NO2−: nitrite.
Paper: Transcriptome changes in rice (Oryza sativa L.) in response to high night temperature stress at the early milky stage. Jiang-Lin Liao, et al. BMC Genomics. 2015;16(1):18. PMC4369907, F4
Pathway figure: Possible regulating processes of the differentially expressed HTRTs in rice grain cells in response to high night temperatures at the early milky stage
